MNXR150975: (4E,8E)-sphinga-4,8-dienine ceramide,ferrocytochrome b5:oxygen oxidoreductase (10,11-trans-dehydrogenating)

Reaction: a (4E,8E)-4-sphinga-4,8-dienine ceramide + 2 Ferrocytochrome b5 + O2 = an N-acyl-(4E,8E,10E)-sphingatrienine + 2 Ferricytochrome b5 + 2 H2O
Not balanced or not checked.
Compounds:
- a (4E,8E)-4-sphinga-4,8-dienine ceramide (MNXM146246; chebi:85953), C19H34NO3*, charge 0, SMILES [*]C(=O)N[C@@H](CO)[C@H](O)/C=C/CC/C=C/CCCCCCCCC
- Ferrocytochrome b5 (MNXM726616; keggC:C00999)
- O2 (MNXM735438; chebi:15379), O2, charge 0, SMILES O=O
- an N-acyl-(4E,8E,10E)-sphingatrienine (MNXM149122; chebi:86294), C19H32NO3*, charge 0, SMILES [*]C(=O)N[C@@H](CO)[C@H](O)/C=C/CC/C=C/C=C/CCCCCCC
- Ferricytochrome b5 (MNXM726598; keggC:C00996)
- H2O (WATER; mnx:WATER), H2O, charge 0, SMILES [H]O[H]
EC numbers: 1.14.19.19 (sphingolipid 10-desaturase)

The same reaction in each source database:
- KEGG R11006 ((4E,8E)-sphinga-4,8-dienine ceramide,ferrocytochrome b5:oxygen oxidoreductase (10,11-trans-dehydrogenating)): (4E,8E)-Sphinga-4,8-dienine ceramide + 2 Ferrocytochrome b5 + Oxygen + 2 H+ <=> (4E,8E,10E)-Sphinga-4,8,10-trienine ceramide + 2 Ferricytochrome b5 + 2 H2O
